EPN1 (epsin 1)
Signalling relations curated in SPIKE. Organism: Homo sapiens.

Interacts with: REPS2 [PMID 9422736]; RNF11 (Y2H) [PMID 15231748]; LAPTM5 (Y2H) [PMID 15231748]; CEP126 (Y2H) [PMID 16169070, 17145710]; MED31 (IP) [PMID 16169070]; EPS15 [PMID 18200045]; CRMP1 (IP) [PMID 16169070]